# SNIP1 (Smad nuclear interacting protein 1)

Organism: Homo sapiens
Source: TRRUST v2
Content: regulatory links found by sentence-based text mining and checked by hand

Targets, direction not stated (2):
- MYC (MYC proto-oncogene, bHLH transcription factor): PMID 17157259
- CCND1 (cyclin D1): PMID 17260016
